Candidate Homo sapiens genes, from OCR of the figure and alias matching: RPTOR, MAP2K1, AKT3, PIK3R4, PIK3CA, MTOR, MAP2K2, RPS6KB2, RPS6KA6, RPS6KA1, RPS6KB1, AKT1, MAPK3, MAPK1, PIK3R6, PIK3R5, PIK3CG, PIK3R3, PIK3CB, PIK3CD, ARAF, AKT2, RAF1, BRAF, RPS6KA2, RPS6KA4, RPS6KA5, RPS6KA3, YBX1

Caption: Model depicting how novel drugs targeting the Y‐box binding protein‐1 (YBX1) activation pathway overcome drug resistance. YBX1 is phosphorylated by Ser/Thr kinases involving AKT/mTOR/p70S6K and/or MEK/ERK/p90RSK signaling pathways. Phosphorylated YBX1 induces oncogenic transcriptional activation of various YBX1 targeted genes and plays crucial roles in cell proliferation, survival, and drug resistance. Development of inhibitors of the activation pathways of YBX1 would facilitate overcoming intrinsic and acquired resistance in addition to malignant progression
Paper: Oncogenic Y‐box binding protein‐1 as an effective therapeutic target in drug‐resistant cancer. Michihiko Kuwano, et al. Cancer Sci. 2019 May;110(5):1536-1543. PMC6500994, Figure 5
Pathway figure: Model depicting how novel drugs targeting the Y‐box binding protein‐1 (YBX1) activation pathway overcome drug resistance
